MNXR140201: N-acetylserotonin UDP-glucuronosyltransferase

Reaction: UDP + N-Acetylserotonin glucuronide = UDP-alpha-D-glucuronate + N-acetylserotonin
Mass and charge balanced.
Compounds:
- UDP (MNXM1102128; chebi:58223), C9H11N2O12P2, charge -3, SMILES O=C1C=CN([C@@H]2O[C@H](COP(=O)([O-])OP(=O)([O-])[O-])[C@@H](O)[C@H]2O)C(=O)N1
- N-Acetylserotonin glucuronide (MNXM738505; chebi:166586), C18H22N2O8, charge 0, SMILES CC(=O)NCCC1=CNC2=C1C=C(O[C@@H]1O[C@H](C(=O)O)[C@@H](O)[C@H](O)[C@H]1O)C=C2
- UDP-alpha-D-glucuronate (MNXM1104890; chebi:58052), C15H19N2O18P2, charge -3, SMILES O=C1C=CN([C@@H]2O[C@H](COP(=O)([O-])OP(=O)([O-])O[C@H]3O[C@H](C(=O)[O-])[C@@H](O)[C@H](O)[C@H]3O)[C@@H](O)[C@H]2O)C(=O)N1
- N-acetylserotonin (MNXM731095; chebi:17697), C12H14N2O2, charge 0, SMILES CC(=O)NCCC1=CNC2=C1C=C(O)C=C2
EC numbers: 2.4.1.17 (glucuronosyltransferase)

The same reaction in each source database:
- MetaCyc RXN-11060: UDP-alpha-D-glucuronate + N-acetyl-serotonin => N-acetyl-serotonin glucuronide + UDP + H+
- ModelSEED rxn21361 (N-acetylserotonin UDP-glucuronosyltransferase; RXN-11060.c): UDPglucuronate + N-Acetylserotonin = UDP + N-acetyl-5-hydroxytryptamine glucuronide
